FUT5 (Homo sapiens): relations recorded in Comparative Toxicogenomics Database

FUT5 is affected by 17beta-estradiol [PMID 23019147]; Delta(9)-tetrahydrocannabinol [PMID 29691375]; benzo[a]pyrene [PMID 27901495]; benzo[e]pyrene [PMID 30157460]; copper(II) sulfate [PMID 19549813]; diethylstilbestrol [PMID 19371625]; genistein [PMID 23019147]; methapyrilene [PMID 30157460]; valproic acid [PMID 29154799].